Organism: Homo sapiens

Steps in order:

Step 1: Octanoyl-CoA+FAD => trans-Oct-2-enoyl-CoA+FADH2
Inputs: FAD + Octanoyl-CoA + H+
Outputs: trans-Oct-2-enoyl-CoA + FADH2
Compartment: mitochondrial matrix
Catalyst: ACADM tetramer, acyl-CoA dehydrogenase activity (EC 1.3.99.3)
ACADM in the mitochondrial matrix dehydrogenates octanoyl-CoA to form trans-oct-2-enoyl-CoA. (Krane & Beinert 1956; Finocchiaro et al. 1987).
Where:
  ACADM tetramer = complex of 4 ACADM
Evidence (PubMed): 3597357, 13295225
Follows, from another pathway: 3-oxodecanoyl-CoA + CoA => octanoyl-CoA + acetyl-CoA
Followed by: step 2
Leads on, in another pathway, to: Reducing equivalents from beta-oxidation of fatty acids transfer to ETF

Step 2: (2E)-octenoyl-CoA + H2O => (3S)-hydroxyoctanoyl-CoA
Inputs: H2O + trans-Oct-2-enoyl-CoA
Outputs: (S)-Hydroxyoctanoyl-CoA
Compartment: mitochondrial matrix
Catalyst: ECHS1 hexamer, enoyl-CoA hydratase activity (active unit: ECHS1) (EC 4.2.1.17)
ECHS1 in the mitochondrial matrix hydrates trans-oct-2-enoyl-CoA to form (S)-3-hydroxyoctanoyl-CoA (Stern & Del Campillo 1956).
Where:
  (S)-Hydroxyoctanoyl-CoA = (S)-3-hydroxyoctanoyl-CoA(4-)
  ECHS1 hexamer = complex of 6 ECHS1
Evidence (PubMed): 13295248
Followed by: step 3

Step 3: (S)-Hydroxyoctanoyl-CoA+NAD => 3-Oxooctanoyl-CoA+NADH+H
Inputs: (S)-Hydroxyoctanoyl-CoA + NAD
Outputs: NADH + 3-Oxooctanoyl-CoA + H+
Compartment: mitochondrial matrix
Catalyst: HADH dimer, (3S)-3-hydroxyacyl-CoA dehydrogenase (NAD+) activity (EC 1.1.1.35)
HADH in the mitochondrial matrix dehydrogenates (S)-3-hydroxyoctanoyl-CoA to form 3-oxooctanoyl-CoA (Vredendaal et al. 1996).
Where:
  HADH dimer = complex of 2 HADH
Evidence (PubMed): 8687463
Followed by: step 4
Leads on, in another pathway, to: NADH enters the respiratory chain at Complex I

Step 4: 3-oxooctanoyl-CoA + CoA => hexanoyl-CoA + acetyl-CoA
Inputs: 3-Oxooctanoyl-CoA + CoA
Outputs: HX-CoA + Ac-CoA
Compartment: mitochondrial matrix
Catalyst: Trifunctional Protein, acetyl-CoA C-acyltransferase activity (EC 2.3.1.16)
Trifunctional protein in the mitochondrial matrix converts 3-oxooctanoyl-CoA to hexanoyl-CoA plus acetyl-CoA (Carpenter et al. 1992).
Where:
  CoA = coenzyme A(4-)
  HX-CoA = hexanoyl-CoA(4-)
  Ac-CoA = acetyl-CoA(4-)
  Trifunctional Protein = complex of 2 HADHA, 2 HADHB
Evidence (PubMed): 1550553
Leads on, in another pathway, to: Hexanoyl-CoA+FAD => trans-Hex-2-enoyl-CoA+FADH2

Members (5): ACADM, ECHS1, HADH, HADHA, HADHB

Pathway: Beta oxidation of octanoyl-CoA to hexanoyl-CoA
Reactome R-HSA-77348; GO: fatty acid beta-oxidation (GO:0006635)

Parent pathway: mitochondrial fatty acid beta-oxidation of saturated fatty acids

The fifth pass through the beta-oxidation spiral picks up where the last left off with the saturated fatty acid octanoyl-CoA and produces hexanoyl-CoA. Four enzymatic steps are required starting with MCAD CoA dehydrogenase (Medium Chain) activity, followed by the enoyl-CoA hydratase activity of crotonase, the 3-hydroxyacyl-CoA dehydrogenase activity of the short chain 3-hydroxyacyl-CoA dehydrogenase (SCHAD), and completed by the ketoacyl-CoA thiolase activity, present in the mitochondrial membrane associated trifunctional protein.